3',5'-cyclic AMP degradation in Plasmodium falciparum (isolate 3D7)

Class: Purine metabolism

Sub-pathway: AMP from 3',5'-cyclic AMP
Step 1 of 1: Dual 3',5'-cyclic-AMP and -GMP phosphodiesterase beta, gene PDEbeta, UniProt Q8I6Z7, EC 3.1.4.35, 3.1.4.53
  3',5'-cyclic GMP + H2O = GMP + H(+) [RHEA:16957] PMID:30794532
  3',5'-cyclic AMP + H2O = AMP + H(+) [RHEA:25277] PMID:30794532
  Cofactors: a divalent metal cation
  Location: Cell membrane; Multi-pass membrane protein. Endoplasmic reticulum membrane; Multi-pass membrane protein
  Function: Plays a role in signal transduction by regulating the intracellular concentration of cyclic nucleotides cAMP and cGMP (PubMed:30794532). Catalyzes the hydrolysis of both cAMP and cGMP to 5'-AMP and 5'-GMP, respectively (PubMed:30794532). By regulating cAMP levels during the asexual blood stage and, thus PKA activation, required for merozoite invasion of erythrocytes and for the parasite development immediately following invasion (PubMed:30794532).
  Evidence for the pathway: experimental (PMID:30794532)
